L-histidine degradation into L-glutamate in Streptococcus pyogenes serotype M12 (strain MGAS2096)

Class: Amino-acid degradation

Sub-pathway: N-formimidoyl-L-glutamate from L-histidine
Step 3 of 3: Imidazolonepropionase, gene hutI (MGAS2096_Spy1803), UniProt Q1J9F6, EC 3.5.2.7
  4-imidazolone-5-propanoate + H2O = N-formimidoyl-L-glutamate [RHEA:23660]
  Cofactors: Zn(2+), Fe(3+)
  Location: Cytoplasm
  Function: Catalyzes the hydrolytic cleavage of the carbon-nitrogen bond in imidazolone-5-propanoate to yield N-formimidoyl-L-glutamate. It is the third step in the universal histidine degradation pathway.
  Evidence for the pathway: by sequence model

Sub-pathway: L-glutamate from N-formimidoyl-L-glutamate (hydrolase route)
Step 1 of 1: Formimidoylglutamase, gene hutG (MGAS2096_Spy1811), UniProt Q1J9E8, EC 3.5.3.8
  N-formimidoyl-L-glutamate + H2O = formamide + L-glutamate [RHEA:22492]
  Cofactors: Mn(2+)
  Function: Catalyzes the conversion of N-formimidoyl-L-glutamate to L-glutamate and formamide.
  Evidence for the pathway: by sequence model
